MIR4651 (Homo sapiens): relations recorded in Comparative Toxicogenomics Database

MIR4651 is affected by sodium arsenite [PMID 34032870].